Targeted delivery of brain-derived neurotrophic factor for the treatment of blindness and deafness
Targeted delivery of brain-derived neurotrophic factor for the treatment of blindness and deafness. Igor Khalin, et al. Int J Nanomedicine. 2015;10:3245-3267. PMC4425321, F2

An overall scheme illustrating p75NTR signaling.Notes: Heterodimerization with TrkB in response to BDNF action causes phosphorylation of IκB resulting in liberating of NF-κB, which after translocation into the nucleus promotes gene transcription to support neuron survival. Oppositely, heterodimerization with sortilin in response to pro-BDNF induces activation of Jun-kinase signaling pathway resulting in activation of proapoptotic genes and caspases causing cell death. Signaling molecule ceramide takes part in both NF-κB and Jun-kinases signaling cascades.Abbreviations: BDNF, brain-derived neurotrophic factor; p75NTR, p75 neurotrophin receptor; TrkB, tropomyosin related kinase B; NRIF, neurotrophin receptor-interacting factor; NRAGE, p75NTR interacting protein; TRAF, tumor necrosis factor receptor-associated factor; Cdc42, cell division control protein 42; ASK1, apoptosis signal regulated kinase 1; JNK, c-Jun N-terminal kinase; IRAK, interleukin-1 receptor-associated kinase; aPKC, atypical protein kinase C; IκB, kappa light polypeptide gene enhancer in B-cells inhibitor; NF-κB, nuclear factor kappa-light-chain-enhancer of activated B cells; MKK7, mitogen-activated protein kinase kinase 7.

Automatic matches of the figure's words to Homo sapiens gene names (unchecked): BDNF, TRAF6, CDC42
Automatic matches of the figure's words to Mus musculus gene names (unchecked): Bdnf, Traf6, Cdc42
